Organism: Homo sapiens
Source: PhosphoSitePlus kinase-substrate dataset (part 1 of 2)
Notation: residue and position, then seven residues on each side, with modifiable residues in lower case

Substrates (281):
- ABCB1: S661 SSNDSRSsLIRKRsT (in vitro); S667 SsLIRKRsTRRsVRG (in vitro); S671 RKRsTRRsVRGsQAQ (in vitro)
- ACO1: S711 REFNSYGsRrGNDAV in Aconitase_C (in vitro, cow kinase); S138 DFNRRADsLQkNQDL in Aconitase (in vitro, cow kinase); S711 REFNSYGsRrGNDAV in Aconitase_C (in vivo); S138 DFNRRADsLQkNQDL in Aconitase (in vitro)
- ADAM17: T735 kPFPAPQtPGRLQPA (in vivo)
- ADAP1 (ArfGAP with dual PH domains 1): T276 GFRkRWFtMDDRRLM in PH (in vitro); S87 AARARFEsKVPSFYY in ArfGap (in vitro)
- ADD1 (adducin 1): S726 KKKFRtPsFLKKsKK (in vitro, cow kinase); S716 GsPGKsPsKKKKKFR (in vitro, cow kinase); S726 KKKFRtPsFLKKsKK (in vitro, rat kinase); S716 GsPGKsPsKKKKKFR (in vitro, rat kinase); S726 KKKFRtPsFLKKsKK (in vivo); S716 GsPGKsPsKKKKKFR (in vivo)
- ADD2 (adducin 2): S726 KKKEKVEs_______ (in vitro, cow kinase); S713 KKKFRtPsFLKKsKK (in vitro, cow kinase); S713 KKKFRtPsFLKKsKK (in vitro, rat kinase); S703 GsPsKsPsKKKKKFR (in vitro, rat kinase); S726 KKKEKVEs_______ (in vivo); S713 KKKFRtPsFLKKsKK (in vivo)
- ADRA1D: S334 HtFRssLsVRLLKFS in 7tm_1 (in vivo); S332 KGHtFRssLsVRLLK in 7tm_1 (in vivo); S300 KRERGKAsEVVLRIH in 7tm_1 (in vivo); S323 DGAHGMRsAKGHtFR in 7tm_1 (in vivo); S516 QLRAKVssLsHKIRA (in vivo); S518 RAKVssLsHKIRAGG (in vivo)
- AFAP1: S277 AELEKKLssERPssD (in vivo)
- AHR: S12 SANITYAsRKRRKPV (in vitro); S36 EGIkSNPsKRHRDRL in HLH (in vitro)
- AKT1: S473 RPHFPQFsysAsGtA in Pkinase_C (in vivo and in vitro); T308 kDGAtMKtFCGtPEy in Pkinase (in vitro)
- ANXA1: S28 yVQtVksskGGPGsA (in vivo); S27 EyVQtVksskGGPGs (in vitro)
- ANXA2: S26 tPPsAyGsVkAytNF (in vivo, cow kinase); S26 tPPsAyGsVkAytNF (in vitro, rat kinase); S26 tPPsAyGsVkAytNF (in vivo and in vitro); S12 HEILCkLsLEGDHst (in vivo)
- APLP2 (amyloid beta precursor like protein 2): T723 LRKRQYGtISHGIVE in APP_amyloid (in vitro)
- APPL1: S430 ARTSssGsLGSESTN (in vivo); S430 ARTSssGsLGSESTN (in vitro, mouse kinase)
- AQP1: T157 VLCVLATtDRRRRDL in MIP (in vivo and in vitro); T239 APRSsDLtDRVKVWT (in vivo and in vitro)
- AQP2: S256 REVRRRQsVELHsPQ (in vivo)
- AQP4: S180 TIFASCDsKRTDVTG in MIP (in vivo)
- AR: S579 YGALTCGsCKVFFKR in zf-C4 (in vivo and in vitro)
- ARHGAP35: S1236 PKPKPRPsITKATWE in RhoGAP_pG1_pG2 (in vitro); S1221 RRRNILRsLRRNtKK in RhoGAP_pG1_pG2 (in vitro); T1226 LRsLRRNtKKPKPKP in RhoGAP_pG1_pG2 (in vitro)
- ARHGDIA: S34 ykPPAQKsIQEIQEL in Rho_GDI (in vitro); S96 DLTGDLEsFKkQsFV in Rho_GDI (in vivo and in vitro)
- ARHGDIB: S31 ykPPPQksLkELQEM in Rho_GDI (in vivo and in vitro)
- ARHGEF1 (Rho guanine nucleotide exchange factor 1): S240 TkSGDKKsGRNFFRK (in vivo)
- ARRB1: S163 EkIHKRNsVRLVIRK in Arrestin_N (in vivo and in vitro)
- ARX (aristaless related homeobox): S174 VSISRSKsYRENGAP (in vitro)
- ATF2: S121 LAtPIIRsKIEEPSV (in vitro)
- ATP2B2: T1139 RGLNRIQtQIRVVKA in ATP_Ca_trans_C (in vitro, rat kinase)
- ATP2B4: S1115 NTFQTGAsFKGVLRR in ATP_Ca_trans_C (in vitro, rat kinase)
- ATP5F1C: S146 GILYRtHsDQFLVAF in ATP-synt (in vivo)
- BCL11B: S2 ______MsRRKQGNP (in vivo)
- BCL2: S70 RDPVARtsPLQtPAA (in vivo and in vitro)
- BDKRB2: S373 sMGTLRTsIsVERQI (in vivo)
- BEST1: S358 SAQFRRAsFMGSTFN (in vivo)
- BNC1: S541 KKksRKSsMPIkIEK (in vitro)
- C5AR1: S314 FQGRLRKsLPsLLRN (in vitro); S332 EEsVVREsKsFTRsT (in vitro); S327 RNVLtEEsVVREsKs (in vitro); S338 EsKsFTRsTVDTMAQ (in vitro); S334 sVVREsKsFTRsTVD (in vitro); S317 RLRKsLPsLLRNVLt (in vitro)
- CASR: S875 TIEEVRCsTAAHAFK (in vivo); T888 FKVAARAtLRRsNVs (in vivo and in vitro)
- CD226: S329 yVNyPTFsRRPKTRV (in vivo)
- CD300LF: T221 GTsPQKAtTKLSSAQ in SIT (in vivo)
- CD36: T92 VKQRGPYtYRVRFLA in CD36 (in vitro)
- CD3G: S145 GQDGVRQsRAsDkQT (in vitro, cow kinase); S148 GVRQsRAsDkQTLLP (in vitro, cow kinase); S148 GVRQsRAsDkQTLLP (in vivo)
- CD4: S440 sQIkRLLsEKKTCQC in Tcell_CD4_C (in vivo); S433 RRQAERMsQIkRLLs in Tcell_CD4_C (in vivo)
- CD44: S672 AVCIAVNsRRRCGQK (in vitro)
- CD5: T434 MsFHRNHtAtVRsHA (in vitro, rat kinase); T436 FHRNHtAtVRsHAEN (in vitro, rat kinase); T434 MsFHRNHtAtVRsHA (in vivo); T436 FHRNHtAtVRsHAEN (in vivo)
- CDC42EP4 (CDC42 effector protein 4): S18 sVHskRRsRADLtAE (in vivo and in vitro); S80 SskRsLLsRKFRGSK in PBD (in vivo and in vitro)
- CDKN1A (cyclin dependent kinase inhibitor 1A): S146 GRkRRQtsMTDFyHs (in vitro); S153 sMTDFyHskRrLIFS (in vivo and in vitro)
- CDKN2A: T8 MVRRFLVtLRIRRAC in P19Arf_N (in vitro)
- CELF1: S179 QtMEGCssPMVVkFA (in vivo); S28 GQVPrtWsEkDLREL in RRM_1 (in vivo); T173 kAMHQAQtMEGCssP in RRM_1 (in vivo); S302 TSSGSsPsSSSSNSV (in vivo); S300 VLTSSGSsPsSSSSN (in vivo); S241 LLQQTASsGNLNTLS (in vivo); S52 INVLRDRsQNPPQSk in RRM_1 (in vivo); S178 AQtMEGCssPMVVkF in RRM_1 (in vivo)
- CFL1: S23 NDMkVRksstPEEVk in Cofilin_ADF (in vivo and in vitro); S24 DMkVRksstPEEVkk in Cofilin_ADF (in vivo and in vitro)
- CFLAR: S193 LQAAIQKsLKDPSNN (in vivo); S193 LQAAIQksLkDPSNN (in vivo)
- CFTR: S707 sILNPINsIRKFsIV in CFTR_R (in vitro, rat kinase); T682 APVSWTEtKKQsFKQ in CFTR_R (in vitro, rat kinase); T604 NKTRILVtsKMEHLK (in vitro, rat kinase); S686 WTEtKKQsFKQTGEF in CFTR_R (in vivo and in vitro, rat kinase); S790 IHRKTTAsTRKVsLA in CFTR_R (in vitro, rat kinase); S641 QNLQPDFsSKLMGCD in CFTR_R (in vitro, rat kinase); S737 EPLERRLsLVPDSEQ in CFTR_R (in vitro); T682 APVSWTEtKKQsFKQ in CFTR_R (in vivo); S660 FSAERRNsILTETLH in CFTR_R (in vitro); S686 WTEtKKQsFKQTGEF in CFTR_R (in vivo); S795 TAsTRKVsLAPQANL in CFTR_R (in vitro); S641 QNLQPDFsSKLMGCD in CFTR_R (in vivo); S813 DIYsRRLsQEtGLEI in CFTR_R (in vitro)
- CHAT: S440 VPTYESAsIRRFQEG in Carn_acyltransf (in vitro); S347 LKHVTQssRKLIRAD in Carn_acyltransf (in vitro); T255 TVLVKDStNRDSLDM in Carn_acyltransf (in vitro); S476 HKAAVPAsEKLLLLK in Carn_acyltransf (in vitro); S346 LLKHVTQssRKLIRA in Carn_acyltransf (in vitro)
- CLDN1: T191 CSCPRkTtsYPtPRP (in vivo)
- CLDN4: S194 PRTDKPysAKysAAR (in vivo)
- CLDN7 (claudin 7): S204 VPRsYPksNsskEyV (in vivo)
- CORO1A: T412 RVNRGLDtGRRRAAP in Trimer_CC (in vivo and in vitro)
- CORO1B: S2 ______MsFRKVVRQ (in vivo and in vitro)
- CSNK1D: T174 YRENkNLtGtARYAs in Pkinase (in vitro); S181 tGtARYAsINTHLGI in Pkinase (in vivo and in vitro); S53 HPQLHIEskIYkMMQ in Pkinase (in vivo and in vitro); S298 NMLKFGAsRAADDAE (in vitro); T161 KKYRDARtHQHIPYR in Pkinase (in vitro); S191 THLGIEQsRRDDLES in Pkinase (in vitro); T176 ENkNLtGtARYAsIN in Pkinase (in vivo and in vitro)
- CTNND1: S879 LIDRNQksDkkPDRE (in vivo)
- CTPS1 (CTP synthase 1): T455 MRLGKRRtLFQTkNs in GATase (in vivo and in vitro); S462 tLFQTkNsVMRkLYG in GATase (in vivo and in vitro)
- CYBA: T147 ERPQIGGtIkQPPsN in Cytochrom_B558a (in vitro)
- CYP2E1: S247 AEVKEyVsERVkEHH in p450 (in vitro); T69 QRFGPVFtLYVGsQR in p450 (in vitro); S56 ELKNIPKsFtRLAQR in p450 (in vitro); S424 ENGkFkYsDYFkPFs in p450 (in vitro); T387 GYLIPKGtVVVPTLD in p450 (in vitro); S431 sDYFkPFstGkRVCA in p450 (in vitro); S129 WKDIRRFsLttLRNY in p450 (in vitro); T58 KNIPKsFtRLAQRFG in p450 (in vitro); S74 VFtLYVGsQRMVVMH in p450 (in vitro); T132 IRRFsLttLRNYGMG in p450 (in vitro); T373 SNLPHEAtRDtIFrG in p450 (in vitro); T131 DIRRFsLttLRNYGM in p450 (in vitro); T432 DYFkPFstGkRVCAG in p450 (in vitro); S145 MGKQGNEsRIQREAH in p450 (in vitro); T376 PHEAtRDtIFrGYLI in p450 (in vitro); T121 IIFNNGPtWKDIRRF in p450 (in vitro)
- CYP3A4: T264 KEsRLEDtQKHRVDF in p450 (in vitro); S131 EEWkRLRsLLsPtFT in p450 (in vitro); S100 VLVKECYsVFtNRRP in p450 (in vitro); S116 GPVGFMksAIsIAED in p450 (in vitro); T284 DSQNSkEtESHKALS in p450 (in vitro); T92 TDPDMIKtVLVKECY in p450 (in vitro); S139 LLsPtFTsGKLKEMV in p450 (in vitro); T136 LRsLLsPtFTsGKLK in p450 (in vitro); S398 GVVVMIPsYALHRDP in p450 (in vitro); S119 GFMksAIsIAEDEEW in p450 (in vitro); S420 kFLPERFsKKNKDNI in p450 (in vitro); S134 kRLRsLLsPtFTsGK in p450 (in vitro); T103 KECYsVFtNRRPFGP in p450 (in vitro); S259 SVKRMKEsRLEDtQK in p450 (in vitro)
- CYSLTR1: S315 tFRKHsLssVTYVPR (in vivo); S313 LstFRKHsLssVTYV (in vivo); S316 FRKHsLssVTYVPRK (in vivo)
- CYTH2: S392 AARKKRIsVKKKQEQ (in vitro)
- DDI2: S366 LHELLVVsSkPASEN (in vivo)
- DGKD: S66 MLTkQNNsFQRsKRR in PH (in vivo and in vitro, rat kinase); S70 QNNsFQRsKRRYFKL in PH (in vivo and in vitro, rat kinase)
- DLG1: T657 KERARLKtVkFNsKT (in vivo)
- DNM1: S795 VPPARPGsRGPAPGP (in vitro, rat kinase); S778 GRRsPtssPtPQRRA (in vivo)
- DOCK8: S2082 VEsQKRDsFHRSsFR (in vivo); S2087 RDsFHRSsFRKCETQ (in vivo); S2077 KPIFRVEsQKRDsFH (in vivo)
- DRD2: S229 RVNtkRssRAFRAHL in 7tm_1 (in vivo); S228 kRVNtkRssRAFRAH in 7tm_1 (in vivo)
- DTNB: T212 MLNMFLDtMMADPPP in EF-hand_3 (in vitro); T179 KEVLKLPtAVFEGPS in EF-hand_3 (in vitro); T69 FRDNGLNtLDHTTEI in EF-hand_2 (in vitro)
- EGFR: T678 RHIVRKRtLRRLLQE (in vivo and in vitro); T678 RHIVRKRtLRRLLQE (in vivo, mouse kinase)
- EGLN2 (egl-9 family hypoxia inducible factor 2): S226 LRDGQLVsQRAIPPR (in vitro); S132 GGDAPsPsKRPWARQ (in vitro); S234 QRAIPPRsIRGDQIA (in vitro)
- EIF2S3: T66 kAISGVHtVRFkNEL in GTP_EFTU (in vitro)
- EIF4G1: S1185 RtPATKRsFskEVEE (in vivo and in vitro)
- EIF6 (eukaryotic translation initiation factor 6): S235 QPstIAtsMRDsLID (in vivo and in vitro)
- ELAVL1: S221 QAQrFrFsPMGVDHM (in vitro); S158 FIRFDKRsEAEEAIT in RRM_1 (in vitro); S318 GDkILQVsFkTNkSH (in vivo)
- EP300: S89 SELLRSGsSPNLNMG (in vivo)
- EPB41 (erythrocyte membrane protein band 4.1): S312 QAQTRQAsALIDRPA in FA (in vitro); S331 RTASKRAsRSLDGAA in FA (in vitro)
- EPHA2: S892 ADFDPRVsIRLPsts (in vivo and in vitro)
- ERBB2: T686 QQKIRKYtMRRLLQE (in vitro, rat kinase); T686 QQKIRKYtMRRLLQE (in vivo)
- EWSR1: S266 SSYGQQSsFRQDHPS (in vitro)
- EZR: T567 QGRDkyKtLRQIRQG in ERM_C (in vivo); T567 QGRDkyKtLRQIRQG in ERM_C (in vivo, mouse kinase)
- F11R: S284 kVIysQPsARsEGEF (in vivo and in vitro)
- F3: S290 GQsWkENsPLNVs__ (in vivo); S285 RKAGVGQsWkENsPL (in vivo)
- FBXW7: S10 QELLSVGsKRRRTGG (in vivo); S18 KRRRTGGsLRGNPSs (in vivo and in vitro)
- FERMT3: S484 LSLQRtGsGGPGNHP in FERM_M (in vivo)
- FFAR4: S366 GAILtDtsVKRNDLs (in vivo); T363 PEKGAILtDtsVKRN (in vivo); S373 sVKRNDLsIIsG___ (in vivo)
- FGF2: S206 AEERGVVsIKGVCAN in FGF (in vitro, cow kinase)
- FLNC: S2624 sSssRGssyssIPkF (in vitro); S2623 KsSssRGssyssIPk (in vitro)
- FLOT1: S315 QAEAEAAsVRMRGEA (in vivo and in vitro)
- FMNL2: S1072 RADAVRRsVRRRFDD (in vivo and in vitro)
- FRAT1: S188 RLQQRRGsQPETRTG in GSK-3_bind (in vitro)
- FSCN1: S39 KVNASAssLkkkQIW in Fascin (in vivo and in vitro)
- FXYD1: S83 EEGtFRssIRRLstR (in vivo, rat kinase); S88 RssIRRLstRRR___ (in vivo, rat kinase); S88 RssIRRLstRRR___ (in vivo)
- GHSR: T261 RDQNHKQtVKMLAVV in 7tm_1 (in vivo)
- GJA1: S372 sRAssRAssRPRPDD (in vitro); S368 QRPssRAssRAssRP (in vivo and in vitro)
- GMFB: S72 QPRFIVYsYkYQHDD in Cofilin_ADF (in vitro)
- GNA15: S336 GsKKGARsRRLFSHY in G-alpha (in vitro, rat kinase)
- GNAZ: S16 EKEAARRsRRIDRHL in G-alpha (in vivo and in vitro); S27 DRHLRSEsQRQRREI in G-alpha (in vivo and in vitro)
- GNMT: S10 DSVYRtRsLGVAAEG (in vivo)
- GPR15: S357 FARRRKRsVsL____ (in vitro)
- GPSM2: S408 PKLGRRHsMENMELM (in vivo)
- GRIA1: S836 cYKsRsEsKRMKGFC (in vivo); S834 EFcYKsRsEsKRMKG (in vivo); S849 FCLIPQQsINEAIRT (in vivo and in vitro)
- GRIK1: S885 KsRTKGKsSFTSILT (in vivo, rat kinase); S879 QKKIKKKsRTKGKsS (in vivo, rat kinase)
- GRIK2: S868 MVEELRMsLKcQRRL (in vivo)
- GRIN2A: S929 ADFIQRGsLIMDMVS in NMDAR2_C (in vivo)
- GRIN2B: S1323 ALAPRSVsLKDKGRF in NMDAR2_C (in vitro, rat kinase); S1303 NKLRRQHsyDtFVDL in NMDAR2_C (in vitro, rat kinase); S1323 ALAPRSVsLKDKGRF in NMDAR2_C (in vivo); S1415 QPtVAGAsKARPDFR in NMDAR2_C (in vivo)
- GRK2: S29 ATPAARAskkILLPE (in vitro, rat kinase); S29 ATPAARAskkILLPE (in vivo)
- GRK7: S36 ELQRRRRsLALPGLQ (in vivo)
- GSK3A: S21 sGrARtssFAEPGGG (in vivo and in vitro)
- GSK3B: S9 SGRPRttsFAEsCkP (in vivo and in vitro)
- GSTA4: T193 VKLsNIPtIKRFLEP in GST_C_3 (in vivo)
- GSTP1: S185 SAYVGRLsARPkLkA in GST_C_3 (in vivo and in vitro)
- H2BC3: S32 DGKkRKRsRkEsysI in Histone (in vitro)
- H3C1 (H3 clustered histone 1): T6 __ArtkQtArkstGG in Histone (in vivo)
- HABP4: T375 GRGARGGtRGGRGRI in IHABP4_N (in vitro); T354 RKPANDItSQLEINF in IHABP4_N (in vitro)
- HDAC4: S632 RPLSRAQssPAsAtF (in vivo)
- HDAC5: S259 FPLRkTAsEPNLKVR (in vivo)
- HES1: S37 TAsEHRKssKPIMEK in HLH (in vivo and in vitro, rat kinase); S38 AsEHRKssKPIMEKR in HLH (in vivo and in vitro, rat kinase)
- HMGB1: S46 sEFskkCsERWktMs in HMG_box_2 (in vitro, rat kinase)
- HRH1: S398 WKRLRsHsRQyVSGL in 7tm_1 (in vitro, rat kinase); S398 WKRLRsHsRQyVSGL in 7tm_1 (in vitro); S396 FTWKRLRsHsRQyVS in 7tm_1 (in vitro); T478 CNENFKKtFKRILHI (in vitro)
- HSPB1: S15 FsLLrGPsWDPFrDW (in vivo)
- HSPB8: S14 PFSCHYPsRLRRDPF (in vitro, rat kinase); T63 LsSAWPGtLRSGMVP (in vitro, rat kinase)
- ICOSLG: S285 RDRCLQHsYAGAWAV (in vivo)
- IGFBP1: S144 NFHLMAPsEEDHSIL (in vivo); S126 GsPEsPEstEITEEE (in vivo); S123 AEAGsPEsPEstEIT (in vivo); S194 LAKAQETsGEEIsKF in Thyroglobulin_1 (in vivo)
- IKBKB: S177 AkELDQGsLCtsFVG in Pkinase (in vitro); S181 DQGsLCtsFVGTLQy in Pkinase (in vitro)
- IL2RA: S268 WQRRQRKsRRtI___ (in vivo and in vitro); T271 RQRKsRRtI______ (in vivo and in vitro)
- ILK: T181 RTRPRNGtLNkHsGI (in vitro); T173 DTFWkGttRTRPRNG (in vivo and in vitro)
- INSR: T1375 KKNGRILtLPRSNPS (in vitro, cow kinase); T1363 KKNGRILtLPRSNPS (in vitro, rat kinase); S1062 AVkTVNEsAsLRERI in PK_Tyr_Ser-Thr (in vitro); S1064 kTVNEsAsLRERIEF in PK_Tyr_Ser-Thr (in vitro)
- IQGAP1: S1443 DKMKKsksVkEDsNL (in vivo and in vitro)
- ITGB1: S785 GENPIyksAVttVVN in Integrin_b_cyt (in vivo)
- ITGB2: S745 FEkEKLksQWNNDNP in Integrin_b_cyt (in vitro); T758 NPLFksAtttVMNPk in Integrin_b_cyt (in vitro); T760 LFksAtttVMNPkFA in Integrin_b_cyt (in vitro)
- ITGB4: S1356 ysDDVLRsPSGsQRP (in vitro); S1424 tLTRDyNsLTRSEHS (in vivo); S1364 PSGsQRPsVSDDTGC (in vitro); S1360 VLRsPSGsQRPsVSD (in vivo and in vitro); S1494 tLtRDyNsLtRsEHs (in vivo and in vitro)
- JAK2: S518 VFRTNGVsDVPtsPT (in vitro); T174 kVPVTHEtQEECLGM in FERM_F2 (in vitro)
- JPH2: S165 PLRTsLssLRsEHsN (in vivo)
- KCNA5: T15 LENGGAMtVRGGDEA (in vivo)
- KCNAB2: S266 IPPYSRAsLkGYQWL in Aldo_ket_red (in vitro)
- KCNC4: S9 ISSVCVssYRGRKsG in Potassium_chann (in vitro, rat kinase); S21 KsGNKPPsKTCLKEE in Potassium_chann (in vitro, rat kinase); S8 MISSVCVssYRGRKs in Potassium_chann (in vitro, rat kinase); S15 ssYRGRKsGNKPPsK in Potassium_chann (in vitro, rat kinase); S21 KsGNKPPsKTCLKEE in Potassium_chann (in vivo); S15 ssYRGRKsGNKPPsK in Potassium_chann (in vivo)

Kinase: PRKCA (protein kinase C alpha)
